RPL27A: innate immunity interactions
Curated in InnateDB. Organism: Homo sapiens.

- EED interacts with RPL27A (physical association). anti bait coimmunoprecipitation, epithelial cell, prostate gland, PMID 24457600; affinity chromatography technology, PMID 24457600
- ISG15 interacts with RPL27A (physical association). affinity chromatography technology, PMID 16009940; unspecified method, epithelial cell, cervical cancer cell line, PMID 16009940
- RNF2 interacts with RPL27A (physical association). anti bait coimmunoprecipitation, epithelial cell, prostate gland, PMID 24457600; affinity chromatography technology, PMID 24457600
- Ubiquitination reaction involving RPL27A and UBB (ubiquitination reaction). ubiquitinase assay, T cell, T-lymphocyte cell line, PMID 24816145